Reaction: (9Z,12Z,15Z,18Z,21Z)-tetracosapentaenoyl-CoA [side 1] = (9Z,12Z,15Z,18Z,21Z)-tetracosapentaenoyl-CoA [side 2]
Mass and charge balanced. Transport between compartments.

The same reaction in each source database:
- BiGG: Tetracosapentaenoyl coenzyme A, n-3 [mitochondrion] = Tetracosapentaenoyl coenzyme A, n-3 [cytosol]
- BiGG: Tetracosapentaenoyl coenzyme A, n-3 [peroxisome] = Tetracosapentaenoyl coenzyme A, n-3 [cytosol]
- VMH: tetracosapentaenoyl coenzyme A, n-3 [cytosol] => tetracosapentaenoyl coenzyme A, n-3 [mitochondrion]
- VMH: tetracosapentaenoyl coenzyme A, n-3 [cytosol] => tetracosapentaenoyl coenzyme A, n-3 [peroxisome]

Names: Fatty Acid Intracellular Transport, Mitochondrial; Fatty acid intracellular transport

Source identifiers: BiGG TETPENT3COAtm, BiGG TETPENT3COAtx, VMH TETPENT3COAtm, VMH TETPENT3COAtx
MetaNetX MNXR104784
